kaempferol 3-O-beta-D-glucosyl-(1->2)-glucosyl-(1->2)-beta-D-glucoside (cpd25022) in ModelSEED biochemistry

formula C33H38O21, charge -2, mass 772.0; SMILES O=c1c(O[C@H]2O[C@@H](CO)[C@H](O)[C@@H](O)[C@@H]2O[C@H]2O[C@@H](CO)[C@H](O)[C@@H](O)[C@@H]2O[C@H]2O[C@@H](CO)[C@H](O)[C@@H](O)[C@@H]2O)c(-c2ccc(O)cc2)oc2cc([O-])cc([O-])c12; InChIKey MGAFCXOXRHSKIA-GLDNMAPXSA-L

MetaCyc CPD-8068

Formed in:
- kaempferol 3-O-beta-D-glucosyl-(1->2)-glucoside + UDP-GLUCOSE => UDP + H+ + kaempferol 3-O-beta-D-glucosyl-(1->2)-glucosyl-(1->2)-beta-D-glucoside (rxn24757, EC 2.4.1.240)
- UDP-glucose + kaempferol 3-O-beta-D-glucosyl-(1->2)-glucoside => UDP + H+ + kaempferol 3-O-beta-D-glucosyl-(1->2)-glucosyl-(1->2)-beta-D-glucoside (rxn37352, EC 2.4.1.240)
Consumed in:
- 4-Coumaroyl-CoA + kaempferol 3-O-beta-D-glucosyl-(1->2)-glucosyl-(1->2)-beta-D-glucoside <=> CoA + kaempferol 3-O-[6-(4-coumaroyl)-beta-D-glucosyl-(1->2)-glucosyl-(1->2)-beta-D-glucoside (rxn24759, EC 2.3.1.173)